Pyridoxine 5'-phosphate biosynthesis in Sulfurovum sp. (strain NBC37-1)

Class: Cofactor biosynthesis

Sub-pathway: pyridoxine 5'-phosphate from D-erythrose 4-phosphate
Step 5 of 5: Pyridoxine 5'-phosphate synthase, gene pdxJ (SUN_1687), UniProt A6QAX8, EC 2.6.99.2
  3-amino-2-oxopropyl phosphate + 1-deoxy-D-xylulose 5-phosphate = pyridoxine 5'-phosphate + phosphate + 2 H2O + H(+) [RHEA:15265]
  Location: Cytoplasm
  Function: Catalyzes the complicated ring closure reaction between the two acyclic compounds 1-deoxy-D-xylulose-5-phosphate (DXP) and 3-amino-2-oxopropyl phosphate (1-amino-acetone-3-phosphate or AAP) to form pyridoxine 5'-phosphate (PNP) and inorganic phosphate.
  Evidence for the pathway: by sequence model
